Reaction: S-adenosyl-L-homocysteine (MNXM1102167) + phosphatidylcholine(1+) (MNXM726687) = S-adenosyl-L-methionine (MNXM1363767) + phosphatidyl-N,N-dimethylethanolamine (MNXM739987)
Mass and charge balanced.
Compounds:
- S-adenosyl-L-homocysteine (MNXM1102167; chebi:57856), C14H20N6O5S, charge 0, SMILES NC1=NC=NC2=C1N=CN2[C@@H]1O[C@H](CSCC[C@H]([NH3+])C(=O)[O-])[C@@H](O)[C@H]1O
- phosphatidylcholine(1+) (MNXM726687; chebi:49183), C10H19NO8P*2, charge 1, SMILES [*]C(=O)OCC(COP(=O)(O)OCC[N+](C)(C)C)OC([*])=O
- S-adenosyl-L-methionine (MNXM1363767; chebi:59789), C15H23N6O5S, charge 1, SMILES C[S+](CC[C@H]([NH3+])C(=O)[O-])C[C@H]1O[C@@H](N2C=NC3=C2N=CN=C3N)[C@H](O)[C@@H]1O
- phosphatidyl-N,N-dimethylethanolamine (MNXM739987; chebi:17152), C9H16NO8P*2, charge 0, SMILES [*]C(=O)OCC(COP(=O)(O)OCCN(C)C)OC([*])=O

The same reaction in each source database:
- KEGG: S-Adenosyl-L-methionine + Phosphatidyl-N-dimethylethanolamine <=> S-Adenosyl-L-homocysteine + Phosphatidylcholine

Names: S-adenosyl-L-methionine:phosphatidyl-N-dimethylethanolamine N-methyltransferase; methylene-fatty-acyl-phospholipid synthase; phosphatidyl-N-methylethanolamine N-methyltransferase
EC numbers: 2.1.1.16 (methylene-fatty-acyl-phospholipid synthase); 2.1.1.71 (phosphatidyl-N-methylethanolamine N-methyltransferase)
Source identifiers: KEGG R01320
MetaNetX MNXR197763
